MNXR170816: reaction in the MetaNetX namespace

Reaction: H(+) + 5alpha-androstan-3,17-dione + NADPH = NADP(+) + 3beta-hydroxy-5alpha-androstan-17-one
Mass and charge balanced.
Compounds:
- H(+) (MNXM1; mnx:PROTON), H, charge 1, SMILES [H+]
- 5alpha-androstan-3,17-dione (MNXM730559; chebi:15994), C19H28O2, charge 0, SMILES C[C@]12CCC(=O)C[C@@H]1CC[C@@H]1[C@@H]2CC[C@]2(C)C(=O)CC[C@@H]12
- NADPH (MNXM738702; chebi:57783), C21H26N7O17P3, charge -4, SMILES NC(=O)C1=CN([C@@H]2O[C@H](COP(=O)([O-])OP(=O)([O-])OC[C@H]3O[C@@H](N4C=NC5=C4N=CN=C5N)[C@H](OP(=O)([O-])[O-])[C@@H]3O)[C@@H](O)[C@H]2O)C=CC1
- NADP(+) (MNXM5; chebi:58349), C21H25N7O17P3, charge -3, SMILES NC(=O)C1=CC=C[N+]([C@@H]2O[C@H](COP(=O)([O-])OP(=O)([O-])OC[C@H]3O[C@@H](N4C=NC5=C4N=CN=C5N)[C@H](OP(=O)([O-])[O-])[C@@H]3O)[C@@H](O)[C@H]2O)=C1
- 3beta-hydroxy-5alpha-androstan-17-one (MNXM731757; chebi:541975), C19H30O2, charge 0, SMILES C[C@]12CC[C@H](O)C[C@@H]1CC[C@@H]1[C@@H]2CC[C@]2(C)C(=O)CC[C@@H]12

The same reaction in each source database:
- Rhea 56916: 3beta-hydroxy-5alpha-androstan-17-one + NADP(+) = 5alpha-androstan-3,17-dione + NADPH + H(+)
